Pathway figure: Anthocyanin biosynthesis pathways in P
Paper: Integration of Metabolomic and Transcriptomic Analyses Reveals the Molecular Mechanisms of Flower Color Formation in Prunus mume. Ruyi Wang, et al. Plants (Basel). 2024 Apr;13(8). PMC11054544, F6
Candidate Homo sapiens genes, from OCR of the figure and alias matching: PAM, LRIT1, SHCBP1, LYST, PTPRF, SLCO6A1, GSTK1, GSTA1, GSTA2, GSTA3, GSTA4, GSTA5, GSTM1, GSTM2, GSTM3, GSTM4, GSTM5, GSTO1, GSTO2, GSTP1, GSTT1, GSTT2, GSTZ1, GSTT2B

Caption: Anthocyanin biosynthesis pathways in P. mume flower petals. The histogram shows the contents of key metabolites in YD and WYY, and the heatmap depicts the differences in key gene expression
